(3,4,5-trimethoxy-N-(2-methoxyethyl)-N-(4-phenyl-2-thiazolyl)benzamide
Mus musculus, Comparative Toxicogenomics Database, MeSH C000612090

Effects on cell and tissue processes:
- (3,4,5-trimethoxy-N-(2-methoxyethyl)-N-(4-phenyl-2-thiazolyl)benzamide results in increased positive regulation of gastro-intestinal system smooth muscle contraction, in Ileum, Cell Line (PMID 33872679)
- Nimodipine inhibits the reaction [(3,4,5-trimethoxy-N-(2-methoxyethyl)-N-(4-phenyl-2-thiazolyl)benzamide results in increased positive regulation of gastro-intestinal system smooth muscle contraction], in Ileum, Cell Line (PMID 33872679)
